Proposed mechanisms of Irg1/itaconate pathway in airway inflammation
Irg1/itaconate metabolic pathway is a crucial determinant of dendritic cells immune-priming function and contributes to resolute allergen-induced airway inflammation. Anil Kumar Jaiswal, et al. Mucosal Immunol. 2022;15(2):301-313. PMC8866123, F9

Allergen (HDM) or upper respiratory viral infections (STING pathway activation) progressively induce Irg1 expressions in DC via a mitochondrial superoxide-dependent pathway, impairs effective antigen presentation and airway inflammatory response. The TCA cycle metabolite itaconate attenuates mitochondrial ROS production via inductions of antioxidative programs, which in turn influences DC effector functions and limit the development of airway inflammation and T cell-mediated allergic immune responses in asthma.
